A drug

Properties
Formula: C105H188N42O30
Exact mass: 2517.4477
Mol weight: 2518.88
Type: Peptide
Sequence: YGRKKRRQRR RKLSSIESDV

Efficacy
Neuroprotectant, PSD95 inhibitor

Targets
DLG4 (PSD95)

Pathways of the targets
Hippo signaling pathway (hsa04390)
Glutamatergic synapse (hsa04724)
Pathways of neurodegeneration - multiple diseases (hsa05022)

This drug is Nerinetide (USAN/INN).
KEGG drug D11729

Comment
Treatment of acute ischemic stroke
Chemical structure group: DG03092

Cross-references
CAS: 500992-11-0
PubChem: 405226595
